Reaction catalysed:
- [beta-D-fructosyl-(2->1)-]m + [beta-D-fructosyl-(2->1)-]n = [beta-D-fructosyl-(2->1)-]m-1 + [beta-D-fructosyl-(2->1)-]n+1

Swiss-Prot proteins (1 in 1 organisms):
- Allium cepa (Onion): P92916

This is EC 2.4.1.100, 2,1-fructan:2,1-fructan 1-fructosyltransferase.
Other names: 1,2-beta-D-fructan:1,2-beta-D-fructan 1(F)-beta-D-fructosyltransferase; 1,2-beta-D-fructan 1(F)-fructosyltransferase; 1,2-beta-fructan 1(F)-fructosyltransferase; FFT; fructan:fructan fructosyl transferase
Class: Transferases (EC 2.-.-.-) > Glycosyltransferases (EC 2.4.-.-) > Hexosyltransferases (EC 2.4.1.-)
